MNXR206086: reaction in the MetaNetX namespace

Reaction: menaquinone-8 [side 1] = menaquinone-8 [side 2]
Mass and charge balanced. Transport between compartments.
Compounds:
- menaquinone-8 (MNXM1370054; chebi:44027), C51H72O2, charge 0, SMILES CC(C)=CCC/C(C)=C/CC/C(C)=C/CC/C(C)=C/CC/C(C)=C/CC/C(C)=C/CC/C(C)=C/CC/C(C)=C/CC1=C(C)C(=O)C2=C(C=CC=C2)C1=O

The same reaction in each source database:
- VMH MK8t: Menaquinone 8 [cytosol] => Menaquinone 8 [extracellular]
- VMH MK8tpp: Menaquinone 8 [cytosol] => Menaquinone 8 [periplasm]
- VMH MQN8te: Menaquinone 8 [cytosol] => Menaquinone 8 [extracellular]
- VMH MQN8tepp: Menaquinone 8 [cytosol] => Menaquinone 8 [periplasm]
- VMH MQN8tex: Menaquinone 8 [extracellular] => Menaquinone 8 [periplasm]
